Eef2 (MGI:MGI:95288)
GO-CAM causal activity model. Organism: Mus musculus.

Annotated activities:
- Eef2 has GTPase activity [direct assay: PMID 22157746]
- Eef2 acts causally upstream of or within translational elongation [direct assay: PMID 22157746]
- Eef2 acts causally upstream of or within hematopoietic progenitor cell differentiation [mutant phenotype: PMID 24029230]
- Eef2 has protein binding; input Rabl2; occurs in testis [physical interaction: PMID 23055941]
- Eef2 has protein binding; input Cpeb2 [physical interaction: PMID 22157746]
Other statements:
- Eef2 (located in ribosome) [direct assay: PMID 22157746]
- Eef2 (part of ribonucleoprotein complex) [sequence orthology: PMID 18809582]